Organism: Homo sapiens
Source: miRTarBase
Content: experimentally tested microRNA to target interactions; genes are those of the organism named

Weak evidence from HITS-CLIP, PMID 19536157 (9):
- BTBD8 (BTB domain containing 8)
- DRAXIN (dorsal inhibitory axon guidance protein)
- ENTPD4 (ectonucleoside triphosphate diphosphohydrolase 4)
- MTPN (myotrophin)
- RBM27 (RNA binding motif protein 27)
- RNF146 (ring finger protein 146)
- SMC2 (structural maintenance of chromosomes 2)
- TGFBI (transforming growth factor beta induced)
- ZNF182 (zinc finger protein 182)

Weak evidence from HITS-CLIP, PMID 22927820 (1):
ZNF674

Weak evidence from HITS-CLIP, PMID 23313552 (64):
MRNIP PER2 GABPB1 ACBD7 CSNK2A1 RAD51 MICOS10 GOLGA1 STEEP1 SHOC2 CLCC1 MXD1 MED16 SLC27A1 ATP6V0D2 MYADM KIAA1328 NDUFS5 PAK1IP1 SLX4IP ZBTB8B TPM3 AKNA RNASEH2B TMED4
HJURP CACNG8 PSMC4 AS3MT ZNF589 GEMIN4 NR2F6 AGBL5 ZNF154 PLEKHG2 SPAST BPNT1 SEPHS1 CAMLG TMCO1 RAB13 NKRF ZNF566 OR51E2 APOL6 ADAT1 SLC24A4 SRD5A1 GNS SOAT1
C3 TXNDC16 RPF2 APAF1 ZMYM1 DHODH PLA2G4A POPDC1 GXYLT2 SYTL3 WDR73 CARD6 SLC35D2 TSPYL1

Weak evidence from HITS-CLIP, PMID 23706177 (2):
PRXL2C EXOSC2

Weak evidence from HITS-CLIP, PMID 23824327 (86):
- TIMM50 (translocase of inner mitochondrial membrane 50)
- RAB36 (RAB36, member RAS oncogene family)
- SHOX (SHOX homeobox)
- UGGT1 (UDP-glucose glycoprotein glucosyltransferase 1)
- ATP9A (ATPase phospholipid transporting 9A)
- MIDEAS (mitotic deacetylase associated SANT domain protein)
- VMAC (vimentin type intermediate filament associated coiled-coil protein)
- PPEF2 (protein phosphatase with EF-hand domain 2)
- MGAM (maltase-glucoamylase)
- RPP38-DT (RPP38 divergent transcript)
- LZIC (leucine zipper and CTNNBIP1 domain containing)
- RAET1E (retinoic acid early transcript 1E)
- PDPN (podoplanin)
- PATJ (PATJ crumbs cell polarity complex component)
- ZNF770 (zinc finger protein 770)
- GRSF1 (G-rich RNA sequence binding factor 1)
- BROX (BRO1 domain and CAAX motif containing)
- ANP32E (acidic nuclear phosphoprotein 32 family member E)
- TVP23C (trans-golgi network vesicle protein 23 homolog C)
- WSB1 (WD repeat and SOCS box containing 1)
- MRPS16 (mitochondrial ribosomal protein S16)
- DARS2 (aspartyl-tRNA synthetase 2, mitochondrial)
- PIP4K2B (phosphatidylinositol-5-phosphate 4-kinase type 2 beta)
- LIMD1 (LIM domain containing 1)
- TMEM185B (transmembrane protein 185B)
- ALDOA (aldolase, fructose-bisphosphate A)
- NCBP3 (nuclear cap binding subunit 3)
- CBFA2T2 (CBFA2/RUNX1 partner transcriptional co-repressor 2)
- LY6G5B (lymphocyte antigen 6 family member G5B)
- CASP16P (caspase 16, pseudogene)
- SPC24 (SPC24 component of NDC80 kinetochore complex)
- ELP6 (elongator acetyltransferase complex subunit 6)
- TBL2 (transducin beta like 2)
- EXOSC6 (exosome component 6)
- PDP2 (pyruvate dehydrogenase phosphatase catalytic subunit 2)
- GALNT2 (polypeptide N-acetylgalactosaminyltransferase 2)
- CDKAL1 (CDKAL1 threonylcarbamoyladenosine tRNA methylthiotransferase)
- CDH7 (cadherin 7)
- ZNF451 (zinc finger protein 451)
- IPCEF1 (interaction protein for cytohesin exchange factors 1)
- RBMS2 (RNA binding motif single stranded interacting protein 2)
- PGAM5 (PGAM family member 5, mitochondrial serine/threonine protein phosphatase)
- CCDC77 (coiled-coil domain containing 77)
- HEXA (hexosaminidase subunit alpha)
- POLR1G (RNA polymerase I subunit G)
- IFNAR2 (interferon alpha and beta receptor subunit 2)
- INKA2 (inka box actin regulator 2)
- RPH3AL (rabphilin 3A like (without C2 domains))
- HSPA2 (heat shock protein family A (Hsp70) member 2)
- ZNF581 (zinc finger protein 581)
- GPX6 (glutathione peroxidase 6)
- ERCC6L (ERCC excision repair 6 like DNA helicase)
- TTC28 (tetratricopeptide repeat domain 28)
- CLPB (ClpB family mitochondrial disaggregase)
- MPV17L (MPV17 mitochondrial inner membrane protein like)
- KLHL23 (kelch like family member 23)
- ULBP3 (UL16 binding protein 3)
- SPINDOC (spindlin interactor and repressor of chromatin binding)
- NRXN3 (neurexin 3)
- ZNF681 (zinc finger protein 681)
- ZNF891 (zinc finger protein 891)
- ARL5A (ARF like GTPase 5A)
- CRKL (CRK like proto-oncogene, adaptor protein)
- OGFRL1 (opioid growth factor receptor like 1)
- RD3 (RD3 regulator of GUCY2D)
- THAP1 (THAP domain containing 1)
- BSPRY (B-box and SPRY domain containing)
- ZNF583 (zinc finger protein 583)
- ZNF783 (zinc finger protein 783)
- RRM2 (ribonucleotide reductase regulatory subunit M2)
- YIPF4 (Yip1 domain family member 4)
- GLRX2 (glutaredoxin 2)
- ZNF724 (zinc finger protein 724)
- ZNF665 (zinc finger protein 665)
- GPR75 (G protein-coupled receptor 75)
- FGFBP3 (fibroblast growth factor binding protein 3)
- TRAF1 (TNF receptor associated factor 1)
- ZNF585B (zinc finger protein 585B)
- RESF1 (retroelement silencing factor 1)
- TMEM170B (transmembrane protein 170B)
- AQP6 (aquaporin 6)
- TNS4 (tensin 4)
- SLC16A4 (solute carrier family 16 member 4)
- ZFP62 (ZFP62 zinc finger protein)
- MRPL49 (mitochondrial ribosomal protein L49)
- LIPC (lipase C, hepatic type)

Weak evidence from HITS-CLIP, PMID 24906430 (1):
- BICD2 (BICD cargo adaptor 2)

Weak evidence from HITS-CLIP, PMID 27418678 (4):
- STX4 (syntaxin 4)
- KCNJ5 (potassium inwardly rectifying channel subfamily J member 5)
- MARVELD2 (MARVEL domain containing 2)
- SLC25A53 (solute carrier family 25 member 53)

Weak evidence from PAR-CLIP, PMID 20371350 (4):
LHX6, OIP5, RIMBP3C, STX7

Weak evidence from PAR-CLIP, PMID 21572407 (10):
- CANX (calnexin)
- DDX17 (DEAD-box helicase 17)
- GDE1 (glycerophosphodiester phosphodiesterase 1)
- IBA57 (iron-sulfur cluster assembly factor IBA57)
- NUP43 (nucleoporin 43)
- PSMG1 (proteasome assembly chaperone 1)
- SELENOH (selenoprotein H)
- SLC25A36 (solute carrier family 25 member 36)
- SLC25A45 (solute carrier family 25 member 45)
- UGT2B10 (UDP glucuronosyltransferase family 2 member B10)

Weak evidence from PAR-CLIP, PMID 22012620 (3):
- MAGI2 (membrane associated guanylate kinase, WW and PDZ domain containing 2)
- MYD88 (MYD88 innate immune signal transduction adaptor)
- PLA2G4D (phospholipase A2 group IVD)

Weak evidence from PAR-CLIP, PMID 22100165 (1):
- IGFBP4 (insulin like growth factor binding protein 4)

Weak evidence from PAR-CLIP, PMID 22291592 (2):
- TAPBP (TAP binding protein)
- TTC13 (tetratricopeptide repeat domain 13)

Weak evidence from PAR-CLIP, PMID 23446348 (9):
H2BC17, UBB, PHAX, UBXN2A, TRIM2, FKBP5, PPP1R15B, UBA6, RPL41

Weak evidence from PAR-CLIP, PMID 23592263 (4):
- ACTR3B (actin related protein 3B)
- GNB1L (G protein subunit beta 1 like)
- GON7 (GON7 subunit of KEOPS complex)
- STX6 (syntaxin 6)

Weak evidence from PAR-CLIP, PMID 24398324 (1):
FBXL5

Weak evidence from PAR-CLIP, PMID 26701625 (7):
- ANP32B (acidic nuclear phosphoprotein 32 family member B)
- DOT1L (DOT1 like histone lysine methyltransferase)
- DR1 (down-regulator of transcription 1)
- H2AC11 (H2A clustered histone 11)
- PRR14L (proline rich 14 like)
- PRRC2B (proline rich coiled-coil 2B)
- SMAD5 (SMAD family member 5)

Weak evidence from PAR-CLIP, PMID 27292025 (19):
BCKDK, CBY3, CDC14B, DSN1, GNE, GNL3L, HAUS3, LPXN, MMS22L, MSMO1, MXRA7, NT5DC3, NUCB1, RTL8C, ZNF394, ZNF440, ZNF699, ZNF747, ZSCAN22

microRNA: hsa-miR-5690
